Reaction catalysed:
- an alpha-Kdo-(2->4)-alpha-Kdo-(2->6)-lipid IVA + a fatty acyl-[ACP] = an alpha-Kdo-(2->4)-alpha-Kdo-(2->6)-(acyl)-lipid IVA + holo-[ACP]
Rhea reactions: dodecanoyl-[ACP] + alpha-Kdo-(2->4)-alpha-Kdo-(2->6)-lipid IVA (E. coli) = alpha-Kdo-(2->4)-alpha-Kdo-(2->6)-(dodecanoyl)-lipid IVA (E. coli) + holo-[ACP] (RHEA:28442); an alpha-Kdo-(2->4)-alpha-Kdo-(2->6)-lipid IVA + a fatty acyl-[ACP] = an alpha-Kdo-(2->4)-alpha-Kdo-(2->6)-(acyl)-lipid IVA + holo-[ACP] (RHEA:69396)
Pathways recorded on its proteins:
- Glycolipid biosynthesis; KDO(2)-lipid A biosynthesis; KDO(2)-lipid A from CMP-3-deoxy-D-manno-octulosonate and lipid IV(A) (3)
- Bacterial outer membrane biogenesis; lipopolysaccharide biosynthesis (3)

Swiss-Prot proteins (3 in 3 organisms):
- Escherichia coli (strain K12): lpxL (P0ACV0)
- Escherichia coli O157:H7: lpxL (P0ACV1)
- Haemophilus influenzae (strain ATCC 51907 / DSM 11121 / KW20 / Rd): lpxL (P45239)

This is EC 2.3.1.241, Kdo2-lipid IVA acyltransferase.
Other names: (Kdo)2-lipid IVA lauroyltransferase; alpha-Kdo-(2->4)-alpha-(2->6)-lipid IVA lauroyltransferase; Kdo2-lipid IVA lauroyltransferase
Class: Transferases (EC 2.-.-.-) > Acyltransferases (EC 2.3.-.-) > Transferring groups other than amino-acyl groups (EC 2.3.1.-)
Comments:
- The enzyme is involved in the biosynthesis of the phosphorylated outer membrane glycolipid lipid A.
- It transfers an acyl group to the 3-O position of the 3R-hydroxyacyl already attached to the nitrogen of the non-reducing glucosamine molecule.
- The enzyme from the bacterium Escherichia coli is specific for lauryl (C12) acyl groups, giving the enzyme its previous accepted name.
- However, enzymes from different species accept highly variable substrates.
